# 2-(3-amino-3-carboxypropyl)histidine synthase complex
Type: complex
Organism: Homo sapiens
Identifier: SIGNOR-C732
Members: DPH2, DPH1

Targets:
1. 2-(3-amino-3-carboxypropyl)histidine synthase complex (complex) down-regulates the activity of EEF2 by chemical modification. PMID 31463593